Organism: Shewanella baltica (strain OS185)

Sub-pathway: (S)-dihydroorotate from bicarbonate
Step 3 of 3: Dihydroorotase, gene pyrC (Shew185_0995), UniProt A6WK08, EC 3.5.2.3
  (S)-dihydroorotate + H2O = N-carbamoyl-L-aspartate + H(+) [RHEA:24296]
  Cofactors: Zn(2+)
  Evidence for the pathway: by sequence model

Sub-pathway: orotate from (S)-dihydroorotate (quinone route)
Step 1 of 1: Dihydroorotate dehydrogenase (quinone), gene pyrD (Shew185_2432), UniProt A6WP30, EC 1.3.5.2
  (S)-dihydroorotate + a quinone = orotate + a quinol [RHEA:30187]
  Cofactors: FMN
  Location: Cell membrane; Peripheral membrane protein
  Evidence for the pathway: by sequence model

Pathway: UMP biosynthesis via de novo pathway (pyrimidine metabolism) in Shewanella baltica (strain OS185).
